Reaction: 3'-Keto-3'-deoxy-ATP <-> Diphosphate + 3'-Keto-3'-deoxy-AMP (SABIO-RK)
Pathways: Biosynthesis of secondary metabolites; Biosynthesis of various secondary metabolites - part 2; Metabolic pathways; Puromycin biosynthesis
KEGG Reaction: R05669